Co-delivery of phagocytosis checkpoint and STING agonist by a Trojan horse nanocapsule for orthotopic glioma immunotherapy
PMC9330518

Possible Homo sapiens genes, matched automatically to the figure's text: CD47, SIRPA, TAM
